PTPN1
Organism: Homo sapiens
Modification: phosphorylation
Protein name: Tyrosine-protein phosphatase non-receptor type 1

Substrates and sites (the sources may list a subunit or partner of the modifying enzyme):
ACTN1: Tyr12 [SIGNOR; PMID 16291744]
CAV1: Tyr14 [NCI-PID, SIGNOR; PMID 12176037, 16388599]
CTTN: Tyr446 [SIGNOR; PMID 18387954]
EGFR: Tyr1016 [SIGNOR; PMID 8621392]
EPHA3: Tyr779 [SIGNOR; PMID 21135139]
GHR: Tyr332 [SIGNOR; PMID 12907755]; Tyr487 [SIGNOR; PMID 12907755]; Tyr534 [SIGNOR; PMID 12907755]; Tyr566 [SIGNOR; PMID 12907755]
INSR: Tyr1185 [KEA, NCI-PID, SIGNOR; PMID 10852715, 10066179, 11579209, 12612081, 1321126, 15192089, 15632081, 1599438, 16582879, 8244979]; Tyr1189 [KEA, NCI-PID, SIGNOR; PMID 11850117, 10066179, 11579209, 12612081, 1321126, 15192089, 15632081, 1599438, 16582879, 8244979]; Tyr1190 [KEA, NCI-PID, SIGNOR; PMID 11850117, 10066179, 11579209, 12612081, 1321126, 15192089, 15632081, 1599438, 16582879, 8244979]
JAK2: Tyr1007 [NCI-PID, Reactome, SIGNOR; PMID 11694501, 11970898, 11970899, 12748279, 15821101]; Tyr1008 [NCI-PID, SIGNOR; PMID 11970898, 12748279, 15780598]
KRT8: Tyr267 [SIGNOR; PMID 24003221]
MAPK15: Tyr177 [SIGNOR; PMID 16336213]
MET: Tyr1234 [NCI-PID, Reactome, SIGNOR; PMID 16537444, 18819921]; Tyr1235 [NCI-PID, Reactome, SIGNOR; PMID 16537444, 18819921]
NFKBIA: Tyr42 [SIGNOR; PMID 8940099]
NTRK2: Tyr706 [SIGNOR; PMID 26214522]; Tyr707 [SIGNOR; PMID 26214522]
PAK2: Tyr130 [KEA; PMID 12215529]
PDGFRB: Tyr716 [NCI-PID, SIGNOR; PMID 12424235, 18567737]; Tyr740 [KEA, NCI-PID, SIGNOR; PMID 8290276, 12424235, 7545675]; Tyr751 [KEA, NCI-PID, SIGNOR; PMID 7876130, 12424235, 18567737, 7545675]; Tyr771 [KEA, NCI-PID, SIGNOR; PMID 14966296, 12424235, 18567737, 7545675]; Tyr1009 [NCI-PID, SIGNOR; PMID 12424235, 18567737, 7545675]; Tyr1021 [KEA, NCI-PID, SIGNOR; PMID 7876130, 12424235, 18567737, 7545675]
PRKCD: Tyr313 [KEA; PMID 15133032]; Tyr567 [KEA; PMID 17570831]
PTK2: Tyr397 [SIGNOR; PMID 16291744]
PTPN1: Tyr66 [SIGNOR; PMID 11506178]; Tyr152 [SIGNOR; PMID 11506178]; Tyr153 [SIGNOR; PMID 11506178]
ROS1: Tyr2110 [SIGNOR; PMID 17416557]; Tyr2114 [SIGNOR; PMID 17416557]; Tyr2115 [SIGNOR; PMID 17416557]
SRC: Tyr419 [NCI-PID, REACH, SIGNOR, Sparser; PMID 11007774, 11346638, 15866871, 16115959, 32098194]; Tyr530 [NCI-PID, REACH, Reactome, SIGNOR; PMID 11007774, 11346638, 12857726, 15866871, 17974954, 18332219, 25585026]
STAM2: Tyr291 [SIGNOR; PMID 20504764]
STAT3: Tyr705 [SIGNOR; PMID 15821101]
STAT5A: Tyr694 [NCI-PID, SIGNOR; PMID 10993888]
STAT5B: Tyr699 [NCI-PID, SIGNOR; PMID 10993888]